(20S)-ginsenoside C-K (cpd40820) in ModelSEED biochemistry

formula C36H62O8, charge 0; SMILES CC(C)=CCCC(C)(O[C@@H]1O[C@H](CO)[C@@H](O)[C@H](O)[C@H]1O)[C@H]1CC[C@]2(C)[C@@H]1[C@H](O)C[C@@H]1[C@@]3(C)CC[C@H](O)C(C)(C)[C@@H]3CC[C@]12C; InChIKey FVIZARNDLVOMSU-IRFFNABBSA-N

Synonyms: 20beta-(beta-D-glucopyranosyloxy)dammar-24-ene-3beta,12beta-diol; ginsenoside compound K

ChEBI 77146

Formed in:
- 2 H2O + ginsenoside Rd => 2 D-Glucose + (20S)-ginsenoside C-K (rxn51239)
- UDP-glucose + (20S)-protopanaxadiol <=> UDP + H+ + (20S)-ginsenoside C-K (rxn54383)
- O2 + (20S)-20-O-(beta-D-glucosyl)-3-hydroxydammarene + reduced [NADPH--hemoprotein reductase] <=> H2O + H+ + (20S)-ginsenoside C-K + oxidized [NADPH--hemoprotein reductase] (rxn54671)
Consumed in:
- UDP-glucose + (20S)-ginsenoside C-K <=> UDP + H+ + (20S)-ginsenoside F2 (rxn54386)